Enzyme: littorine synthase
EC 2.4.1.400
Also called: LS (gene name)

Reactions in KEGG:
* Tropine + Phenyllactylglucose <=> Littorine + D-Glucose (R08432)

Pathways:
* Tropane, piperidine and pyridine alkaloid biosynthesis (map00960)
* Metabolic pathways (map01100)
* Biosynthesis of secondary metabolites (map01110)

Orthologs:
* littorine synthase (LS, K25583)
